(4,5-dichloro-1H-pyrrole-2-carbonyl)-[peptidyl-carrier protein] (cpd42713) in ModelSEED biochemistry

formula C19H27Cl2N4O9PR2S, charge 0; SMILES *[NH2+][C@@H](COP(=O)([O-])OCC(C)(C)[C@@H](O)C(=O)NCCC(=O)NCCSC(=O)c1cc(Cl)c(Cl)[nH]1)C(*)=O

Synonyms: 4,5-dichloro-1H-pyrrole-2-carbonyl-[peptidyl-carrier protein]

MetaCyc PCP-45-dichloropyrrole-2-carboxylate

Formed in:
- 2 O2 + 2 Cl- + 2 FADH2 + (1H-pyrrole-2-carbonyl)-[peptidyl-carrier protein] <=> 4 H2O + 2 FAD + (4,5-dichloro-1H-pyrrole-2-carbonyl)-[peptidyl-carrier protein] (rxn54083)
- O2 + Cl- + FADH2 + (5-chloro-1H-pyrrole-2-carbonyl)-[peptidyl-carrier protein] <=> 2 H2O + FAD + (4,5-dichloro-1H-pyrrole-2-carbonyl)-[peptidyl-carrier protein] (rxn54085)
- 2 O2 + 2 H+ + 2 Cl- + 2 FADH2 + PCP-pyrrole-2-carboxylate <=> 4 H2O + 2 FAD + (4,5-dichloro-1H-pyrrole-2-carbonyl)-[peptidyl-carrier protein] (rxn59870)
Consumed in:
- 2 NADPH + 5 H+ + 3 Malonyl-CoA + (4,5-dichloro-1H-pyrrole-2-carbonyl)-[peptidyl-carrier protein] <=> 2 NADP + 3 CoA + 3 CO2 + a 7-(4,5-dichloro-1H-pyrrol-2-yl)-3,5-dihydroxy-7-oxoheptanoyl-[PltL prolyl-carrier protein] (rxn57728)